EC 2.5.1.149: lycopene elongase/hydratase (flavuxanthin-forming) (BRENDA)
Reaction: dimethylallyl diphosphate + all-trans-lycopene + acceptor + H2O = nonaflavuxanthin + reduced electron acceptor + diphosphate
Class: Transferases > Transferring alkyl or aryl groups, other than methyl groups > Transferring alkyl or aryl groups, other than methyl groups (only sub-subclass identified to date)
Synonyms: crtEb
MetaCyc pathways: decaprenoxanthin diglucoside biosynthesis; sarcinaxanthin diglucoside biosynthesis

Heider, S.A.; Peters-Wendisch, P.; Wendisch, V.F. Carotenoid biosynthesis and overproduction in Corynebacterium glutamicum (2012), BMC Microbiol., 12, 198 .
Organisms: Corynebacterium glutamicum
Protein: crtEb (Q93QX2)
Natural substrates and products: dimethylallyl diphosphate + all-trans-lycopene + acceptor + H2O -> nonaflavuxanthin + reduced electron acceptor + diphosphate; dimethylallyl diphosphate + nonaflavuxanthin + acceptor + H2O -> flavuxanthin + reduced electron acceptor + diphosphate
Substrates and products: dimethylallyl diphosphate + all-trans-lycopene + acceptor + H2O -> nonaflavuxanthin + reduced electron acceptor + diphosphate (the enzyme is bifunctional. It catalyses the elongation of the C40 carotenoid all-trans-lycopene by attaching an isoprene unit at C-2, as well as the hydroxylation of the new isoprene unit. The enzyme acts at both ends of the substrate, forming the C50 carotenoid flavuxanthin via the C45 intermediate nonaflavuxanthin)
Names used: crtEb

Krubasik, P.; Kobayashi, M.; Sandmann, G. Expression and functional analysis of a gene cluster involved in the synthesis of decaprenoxanthin reveals the mechanisms for C50 carotenoid formation (2001), Eur. J. Biochem., 268, 3702-3708 .
Organisms: Corynebacterium glutamicum
Protein: crtEb (Q93QX2)
Natural substrates and products: dimethylallyl diphosphate + all-trans-lycopene + acceptor + H2O -> nonaflavuxanthin + reduced electron acceptor + diphosphate; dimethylallyl diphosphate + nonaflavuxanthin + acceptor + H2O -> flavuxanthin + reduced electron acceptor + diphosphate
Substrates and products: dimethylallyl diphosphate + all-trans-lycopene + acceptor + H2O -> nonaflavuxanthin + reduced electron acceptor + diphosphate (the enzyme is bifunctional. It catalyses the elongation of the C40 carotenoid all-trans-lycopene by attaching an isoprene unit at C-2, as well as the hydroxylation of the new isoprene unit. The enzyme acts at both ends of the substrate, forming the C50 carotenoid flavuxanthin via the C45 intermediate nonaflavuxanthin)
Names used: crtEb